Reaction: (E)-feruloyl-CoA + H(+) + NADPH = NADP(+) + dihydroferuloyl-CoA
Mass and charge balanced.
Compounds:
- (E)-feruloyl-CoA (MNXM1369395; chebi:87305), C31H40N7O19P3S, charge -4, SMILES COC1=CC(/C=C/C(=O)SCCNC(=O)CCNC(=O)[C@H](O)C(C)(C)COP(=O)([O-])OP(=O)([O-])OC[C@H]2O[C@@H](N3C=NC4=C3N=CN=C4N)[C@H](O)[C@@H]2OP(=O)([O-])[O-])=CC=C1O
- H(+) (MNXM1; mnx:PROTON), H, charge 1, SMILES [H+]
- NADPH (MNXM738702; chebi:57783), C21H26N7O17P3, charge -4, SMILES NC(=O)C1=CN([C@@H]2O[C@H](COP(=O)([O-])OP(=O)([O-])OC[C@H]3O[C@@H](N4C=NC5=C4N=CN=C5N)[C@H](OP(=O)([O-])[O-])[C@@H]3O)[C@@H](O)[C@H]2O)C=CC1
- NADP(+) (MNXM5; chebi:58349), C21H25N7O17P3, charge -3, SMILES NC(=O)C1=CC=C[N+]([C@@H]2O[C@H](COP(=O)([O-])OP(=O)([O-])OC[C@H]3O[C@@H](N4C=NC5=C4N=CN=C5N)[C@H](OP(=O)([O-])[O-])[C@@H]3O)[C@@H](O)[C@H]2O)=C1
- dihydroferuloyl-CoA (MNXM746234; chebi:140640), C31H42N7O19P3S, charge -4, SMILES COC1=CC(CCC(=O)SCCNC(=O)CCNC(=O)[C@H](O)C(C)(C)COP(=O)([O-])OP(=O)([O-])OC[C@H]2O[C@@H](N3C=NC4=C3N=CN=C4N)[C@H](O)[C@@H]2OP(=O)([O-])[O-])=CC=C1O

The same reaction in each source database:
- KEGG: Dihydroferuloyl-CoA + NADP+ <=> Feruloyl-CoA + NADPH + H+
- MetaCyc: dihydroferuloyl-CoA + NADP+ <= feruloyl-CoA + NADPH + H+
- Rhea: dihydroferuloyl-CoA + NADP(+) = (E)-feruloyl-CoA + NADPH + H(+)
- ModelSEED: NADP + 3-(4-hydroxy-3-methoxyphenyl)propanoyl-CoA = NADPH + H+ + Feruloyl-CoA

Names: dihydroferuloyl-CoA:NADP+ 2,3-oxidoreductase; hydroxycinnamoyl-CoA reductase
EC numbers: 1.3.1.117 (hydroxycinnamoyl-CoA reductase)
Source identifiers: KEGG R12113, MetaCyc RXN-19599, Rhea 56676, ModelSEED rxn45045
MetaNetX MNXR170763
